MNXR97286: Digalactosyl-diacylglycerol galactohydrolase (18:2(9Z,12Z)/16:1(7Z))

Reaction: D-Galactose (MNXM1364488) + Monogalactosyldiacylglycerol (1-(9Z,12Z)-octadecadienoyl,2-(7Z)-hexadecenoyl, 18:2(9Z,12Z)/16:1(7Z)) (MNXM146292) = Digalactosyldiacylglycerol (1-(9Z,12Z)-octadecadienoyl,2-(7Z)-hexadecenoyl, 18:2(9Z,12Z)/16:1(7Z)) (MNXM146274) + H2O (WATER)
Not balanced or not checked.
Compounds:
- D-Galactose (MNXM1364488; biggM:gal), C6H12O6, charge 0, SMILES OC[C@H]1O[C@H](O)[C@H](O)[C@@H](O)[C@H]1O
- Monogalactosyldiacylglycerol (1-(9Z,12Z)-octadecadienoyl,2-(7Z)-hexadecenoyl, 18:2(9Z,12Z)/16:1(7Z)) (MNXM146292; biggM:mgdg1829Z12Z1617Z)
- Digalactosyldiacylglycerol (1-(9Z,12Z)-octadecadienoyl,2-(7Z)-hexadecenoyl, 18:2(9Z,12Z)/16:1(7Z)) (MNXM146274; biggM:dgdg1829Z12Z1617Z)
- H2O (WATER; mnx:WATER), H2O, charge 0, SMILES [H]O[H]

The same reaction in each source database:
- BiGG DGDGGH1829Z12Z1617Z (Digalactosyl-diacylglycerol galactohydrolase (18:2(9Z,12Z)/16:1(7Z))): D-Galactose + Monogalactosyldiacylglycerol (1-(9Z,12Z)-octadecadienoyl,2-(7Z)-hexadecenoyl, 18:2(9Z,12Z)/16:1(7Z)) = Digalactosyldiacylglycerol (1-(9Z,12Z)-octadecadienoyl,2-(7Z)-hexadecenoyl, 18:2(9Z,12Z)/16:1(7Z)) + H2O H2O
